RhaR regulon
Bacillus subtilis subsp. subtilis str. 168, RegPrecise 3

Biological process: Rhamnose utilization
Effector: Rhamnulose-1-phosphate
Regulator family: DeoR
Regulator locus tag: BSU31210
Regulog: RhaR - Bacillales
Regulator type: Transcription factor
Regulation mode: repressor
Size: 5 genes in 1 operons
Method: comparative genomics reconstruction; positions are relative to the first gene's start codon

Regulated operons:
- rhaEW-rhaR-rhaB-rhaM-rhaA. Site: CAAAAATAAACAAAAACGA at -89 (score 4.6). Genes: rhaEW (BSU31220): Rhamnulose-1-phosphate aldolase (EC 4.1.2.19) / lactaldehyde dehydrogenase (EC 1.2.1.22); rhaR (BSU31210): Transcriptional regulator of rhamnose utilization, DeoR family; rhaB (BSU31200): Rhamnulokinase (EC 2.7.1.5); rhaM (BSU31190): L-rhamnose mutarotase; rhaA (BSU31180): L-rhamnose isomerase (EC 5.3.1.14).
